SP_N4BP3on MAVS
GO-CAM causal activity model. Organism: Homo sapiens.

Activities in causal order:
1. protein binding, enabled by N4BP3 [direct assay: PMID 34880843]
   input: MAVS [PMID 34880843]
   directly positively regulates (+) step 2 (NEDD4 ubiquitin protein ligase activity) [direct assay: PMID 34880843]

2. ubiquitin protein ligase activity, enabled by NEDD4 [direct assay: PMID 34880843]
   input: MAVS [PMID 34880843]
   directly positively regulates (+) step 3 (MAVS signaling adaptor activity) [direct assay: PMID 34880843]

3. signaling adaptor activity, enabled by MAVS [direct assay: PMID 34880843]
   input: TRAF2 [PMID 34880843]
   directly positively regulates (+) step 4 (TRAF2 ubiquitin protein ligase binding) [direct assay: PMID 34880843]

4. ubiquitin protein ligase binding, enabled by TRAF2 [direct assay: PMID 23951545]

Gene products: MAVS, N4BP3, NEDD4, TRAF2